MNXR169830: heme oxygenase (mycobilin-producing)

Reaction: 3 AH2 + heme b + 3 O2 = Fe(2+) + 3 A + mycobilin a + 3 H2O
Not balanced or not checked.
Compounds:
- AH2 (MNXM1105763; chebi:17499), H4*, charge 0, SMILES [H][*]([H])([H])[H]
- heme b (MNXM249; chebi:60344), C34H30FeN4O4, charge -2, SMILES C=CC1=C(C)C2=CC3=C(C=C)C(C)=C4C=C5C(C)=C(CCC(=O)[O-])C6=[N+]5[Fe-2]5(N7C(=CC1=[N+]25)C(C)=C(CCC(=O)[O-])C7=C6)N43
- O2 (MNXM735438; chebi:15379), O2, charge 0, SMILES O=O
- Fe(2+) (MNXM1370983; chebi:29033), Fe, charge 2, SMILES [Fe+2]
- A (MNXM35; chebi:13193), H4*, charge 0, SMILES [H][*]([H])([H])[H]
- mycobilin a (MNXM570948; chebi:136507), C34H32N4O7, charge -2, SMILES C=CC1=C(C(=O)C2=C(C)C(CCC(=O)[O-])=C(/C=C3\N=C(/C=C4\NC(=O)C(C=C)=C4C)C(C)=C3CCC(=O)[O-])N2)NC(C=O)=C1C
- H2O (WATER; mnx:WATER), H2O, charge 0, SMILES [H]O[H]
EC numbers: 1.14.99.57 (heme oxygenase (mycobilin-producing))

The same reaction in each source database:
- Rhea 52232: heme b + 3 AH2 + 3 O2 + 2 H(+) = mycobilin a + Fe(2+) + 3 A + 3 H2O
